Pathway figure: Hsp90 REGULATION OF MITOCHONDRIAL PROTEIN FOLDING: FROM ORGANELLE INTEGRITY TO CELLULAR HOMEOSTASIS
Paper: Hsp90 REGULATION OF MITOCHONDRIAL PROTEIN FOLDING: FROM ORGANELLE INTEGRITY TO CELLULAR HOMEOSTASIS. Dario C. Altieri. Cell Mol Life Sci. ;70(14):2463-2472. PMC3727647, F2

Caption: Inhibition of mitochondrial Hsp90s activates apoptosis via opening of the permeability transition pore (PTP) and release of cytochrome c (Cyto c) in the cytosol. When titrated at non-lethal proteotoxic stress, this pathway results in induction of compensatory, pro-survival autophagy, stimulation of an endoplasmic reticulum (ER) unfolded protein response (UPR) and changes in gene expression with suppression of NFκB-dependent transcription. Potential proposed regulators of these mechanisms are indicated. PQC, protein quality control.
